hsa-miR-6836-5p
Mus musculus, miRTarBase

Content: experimentally tested microRNA to target interactions; genes are those of the organism named

Weak evidence from HITS-CLIP聽, PMID 24038734 (2):
- Hmox1 (heme oxygenase 1)
- Tecpr2 (tectonin beta-propeller repeat containing 2)
